The AIG1 Lipid Hydrolase (AIG1) Family (TC 9.B.203)

Transporter Classification Database family. Class 9: Incompletely Characterized Transport Systems; subclass 9.B: Putative transport proteins.

AIG1 and ADTRP are atypical hydrolytic enzymes that depend on conserved threonine and histidine residues for catalysis. Both AIG1 and ADTRP hydrolyze bioactive fatty acid esters of hydroxy fatty acids (FAHFAs) but not other major classes of lipids. Parsons et al. 2016 identified multiple cell-active, covalent inhibitors of AIG1 and showed that these agents block FAHFA hydrolysis in mammalian cells. AIG1 and ADTRP are members of an evolutionarily conserved class of transmembrane threonine hydrolases involved in bioactive lipid metabolism.